A lipid-related gene of Mus musculus (LIPID MAPS Proteome Database).

EC Number: 2.3.1.199
Catalytic Activity: A very-long-chain acyl-CoA + malonyl-CoA = CoA + a very-long-chain 3-oxoacyl-CoA + CO(2).
Disruption Phenotype: Mutant mice grow normally and are fertile. They display a sparse hair coat, a hyperplastic pilosebaceous system and their hair lipid content is disturbed with exceptionally high levels of eicosenoic acid (20:1). In the triglyceride fraction, fatty acids longer than 20 carbon atoms are almost undetectable. As a result, mice exhibited a severe defect in water repulsion and increased trans-epidermal water loss. When exposed to cold stress, mutants exhibit a significantly reduced VLCFA elongation activity in brown adipose tissue, but only during the initial phase. Cold-acclimated mutants are equally efficient as normal mice at elongating fatty acids. Mutant mice are lean and resistant to diet-induced weight gain, they show normal food intake but increased metabolic rate, and show reduced hepatic lipogenesis and triglycerides synthesis. {ECO:0000269 PubMed:14581464, ECO:0000269 PubMed:16326704, ECO:0000269 PubMed:20605947}.
Function: Condensing enzyme that elongates saturated and monounsaturated very long chain fatty acids (VLCFAs) of up to 24 carbon atoms. Participates in the formation of certain VLCFA and triglycerides in certain cells of the hair follicles and the sebaceous glands, required for skin barrier function. Critical enzyme for lipid accumulation and metabolic activity in brown adipocytes during the early phase of the tissue recruitment. Play a role in lipid storage and in resistance to diet-induced obesity. {ECO:0000269 PubMed:10791983, ECO:0000269 PubMed:14581464, ECO:0000269 PubMed:16326704, ECO:0000269 PubMed:20605947}.
Induction: Strongly up-regulated in brown adipose tissue in conditions of brown fat recruitment, such as cold stress, perinatal development and after diet-induced thermogenesis. A synergistic action of both catecholamines and glucocorticoids is required for the induction.
Similarity: Belongs to the ELO family. {ECO:0000305}.
Subcellular Location: Endoplasmic reticulum membrane {ECO:0000269 PubMed:10429212}; Multi-pass membrane protein {ECO:0000269 PubMed:10429212}.
Tissue Specificity: Expressed in brown adipose tissue and liver. In the skin, strong expressed in the cells of the inner layer of the outer root sheath of the hair follicles and in the sebocytes of the sebaceous glands. Hardly detectable in the epidermis and not at all in fibroblasts. {ECO:0000269 PubMed:14581464, ECO:0000269 PubMed:9395518}.
KEGG pathways: Fatty acid elongation
Reactome pathways: REV-ERBA represses gene expression; Synthesis of very long-chain fatty acyl-CoAs
GO function: transferase activity (IEA)
GO process: fatty acid elongation, monounsaturated fatty acid (IMP); fatty acid elongation, polyunsaturated fatty acid (IEA); fatty acid elongation, saturated fatty acid (IMP); very long-chain fatty acid biosynthetic process (IMP)
GO component: endoplasmic reticulum (ISS); endoplasmic reticulum membrane (TAS); integral component of membrane (IEA)
Domains: ELO family

The entry described above is Elovl3, elongation of very long chain fatty acids (FEN1/Elo2, SUR4/Elo3, yeast)-like 3 (Mus musculus).